Class: transporter

Ligands:
- Approved drug: cimetidine (inhibitor, inhibition, family selective; pKi 6.0; human; PMID 19164462)
- Approved drug: pyrimethamine (inhibitor, inhibition, family selective; pKi 7.1; human; PMID 20065018)
- [14C]TEA (non-selective; human; PMID 16330770, 16850272)
- [14C]metformin (non-selective; human; PMID 17509534, 16850272)

Target: Multidrug and toxin extrusion
Family: SLC47 family of multidrug and toxin extrusion transporters
Genes: human SLC47A1; mouse Slc47a1; rat Slc47a1